# Dihydromethanophenazine
KEGG compound C11904
Also called: 2-(Dihydropentaprenyloxy)-dihydrophenazine

Properties
- Formula: C37H52N2O
- Exact mass: 540.4080
- Mol weight: 540.82

Reactions
- Coenzyme M 7-mercaptoheptanoylthreonine-phosphate heterodisulfide + Dihydromethanophenazine <=> Coenzyme B + Coenzyme M + Methanophenazine (R04540, EC 1.8.98.1)
- Methanophenazine + Hydrogen <=> Dihydromethanophenazine (R09095, EC 1.12.98.3, 1.12.2.-)
- Reduced coenzyme F420 + Methanophenazine <=> Coenzyme F420 + Dihydromethanophenazine (R11874, EC 1.5.98.3)

Cross-references
- PubChem: 14066
- ChEBI: 50375
- J-GLOBAL: J2.777.715E
